RHEA:75127: neopinone isomerase

Enzyme classification: EC 5.3.3.24, neopinone isomerase
Equation: neopinone = codeinone
Left side:
- neopinone [neopinone(1+)]: CHEBI:59950; formula C18H20NO3, charge 1; SMILES COc1ccc2c3c1O[C@H]1C(=O)CC=C4[C@@H](C2)[NH+](C)CC[C@]431
Right side:
- codeinone [codeinone(1+)]: CHEBI:58473; formula C18H20NO3, charge 1; SMILES COc1ccc2c3c1O[C@H]1C(=O)C=C[C@H]4[C@@H](C2)[NH+](C)CC[C@]314
Reaction SMILES (left to right): COC1=C2O[C@H]3C(=O)C/C=C4/[C@H]5CC(=C2[C@]43CC[NH+]5C)C=C1>>[H][C@@]12C=CC(=O)[C@@H]3OC4=C(OC)/C=C/C5=C\4[C@@]31CC[NH+](C)[C@@H]2C5
Status: approved, chemically balanced.
Cross-references: KEGG R05125; MetaCyc RXN-8150

Enzymes curated in Swiss-Prot (1 proteins, 1 organisms):
- Papaver somniferum (Opium poppy): NISO, Neopinone isomerase (P0DYP9; physiological direction left-to-right and right-to-left; experimental; PMID:30886433)

Literature: PMID:30886433
